# E2f4 (E2F transcription factor 4)

Organism: Mus musculus
Source: TRRUST v2
Content: regulatory links found by sentence-based text mining and checked by hand

Activated targets (3):
- E2f2 (E2F transcription factor 2): PMID 9149906
- Map1lc3b (microtubule-associated protein 1 light chain 3 beta): PMID 18830406
- Mybl2 (Myb proto-oncogene like 2): PMID 8806697

Repressed targets (3):
- Brca1 (breast cancer 1, early onset): PMID 21701264
- Rad51 (RAD51 recombinase): PMID 21701264
- Rb1 (RB transcriptional corepressor 1): PMID 16738312

Targets, direction not stated (4):
- Plk4 (polo like kinase 4): PMID 24071582
- Fgf2 (fibroblast growth factor 2): PMID 19564414
- Stmn1 (stathmin 1): PMID 12446714
- Mycn (Mycn proto-oncogene, bHLH transcription factor): PMID 16931907
